Organism: Legionella pneumophila (strain Lens)

Member: Bifunctional protein GlmU, gene glmU (lpl2788), UniProt Q5WST8, EC 2.7.7.23, 2.3.1.157
  alpha-D-glucosamine 1-phosphate + acetyl-CoA = N-acetyl-alpha-D-glucosamine 1-phosphate + CoA + H(+) [RHEA:13725]
  N-acetyl-alpha-D-glucosamine 1-phosphate + UTP + H(+) = UDP-N-acetyl-alpha-D-glucosamine + diphosphate [RHEA:13509]
  Cofactors: Mg(2+)
  Location: Cytoplasm
  Function: Catalyzes the last two sequential reactions in the de novo biosynthetic pathway for UDP-N-acetylglucosamine (UDP-GlcNAc). The C-terminal domain catalyzes the transfer of acetyl group from acetyl coenzyme A to glucosamine-1-phosphate (GlcN-1-P) to produce N-acetylglucosamine-1-phosphate (GlcNAc-1-P), which is converted into UDP-GlcNAc by the transfer of uridine 5-monophosphate (from uridine 5-triphosphate), a reaction catalyzed by the N-terminal domain.
  Evidence for the pathway: by sequence model
Member: Lipid-A-disaccharide synthase 1, gene lpxB1 (lpl1322), UniProt Q5WWX7, EC 2.4.1.182
  a lipid X + a UDP-2-N,3-O-bis[(3R)-3-hydroxyacyl]-alpha-D-glucosamine = a lipid A disaccharide + UDP + H(+) [RHEA:67828]
  Function: Condensation of UDP-2,3-diacylglucosamine and 2,3-diacylglucosamine-1-phosphate to form lipid A disaccharide, a precursor of lipid A, a phosphorylated glycolipid that anchors the lipopolysaccharide to the outer membrane of the cell.
  Evidence for the pathway: by sequence model
Member: Lipid-A-disaccharide synthase 2, gene lpxB2 (lpl2872), UniProt Q5WSK6, EC 2.4.1.182
  a lipid X + a UDP-2-N,3-O-bis[(3R)-3-hydroxyacyl]-alpha-D-glucosamine = a lipid A disaccharide + UDP + H(+) [RHEA:67828]
  Function: Condensation of UDP-2,3-diacylglucosamine and 2,3-diacylglucosamine-1-phosphate to form lipid A disaccharide, a precursor of lipid A, a phosphorylated glycolipid that anchors the lipopolysaccharide to the outer membrane of the cell.
  Evidence for the pathway: by sequence model
Member: UDP-3-O-acylglucosamine N-acyltransferase 1, gene lpxD1 (lpl0100), UniProt Q5X0C0, EC 2.3.1.191
  a UDP-3-O-[(3R)-3-hydroxyacyl]-alpha-D-glucosamine + a (3R)-hydroxyacyl-[ACP] = a UDP-2-N,3-O-bis[(3R)-3-hydroxyacyl]-alpha-D-glucosamine + holo-[ACP] + H(+) [RHEA:53836]
  Evidence for the pathway: by sequence model
Member: UDP-3-O-acylglucosamine N-acyltransferase 2, gene lpxD2 (lpl2873), UniProt Q5WSK5, EC 2.3.1.191
  a UDP-3-O-[(3R)-3-hydroxyacyl]-alpha-D-glucosamine + a (3R)-hydroxyacyl-[ACP] = a UDP-2-N,3-O-bis[(3R)-3-hydroxyacyl]-alpha-D-glucosamine + holo-[ACP] + H(+) [RHEA:53836]
  Function: Catalyzes the N-acylation of UDP-3-O-acylglucosamine using 3-hydroxyacyl-ACP as the acyl donor. Is involved in the biosynthesis of lipid A, a phosphorylated glycolipid that anchors the lipopolysaccharide to the outer membrane of the cell.
  Evidence for the pathway: by sequence model

Pathway: LPS lipid A biosynthesis (bacterial outer membrane biogenesis) in Legionella pneumophila (strain Lens).
